MNXR134051: aldehyde dehydrogenase (NAD(+))

Reaction: 20-CHO-Leukotriene B4 (MNXM163158) + NADP(+) (MNXM5) + H2O (WATER) = NADPH (MNXM738702) + 20-carboxy-leukotriene B4 (MNXM740398)
Not balanced or not checked.
Compounds:
- 20-CHO-Leukotriene B4 (MNXM163158; sabiorkM:24701)
- NADP(+) (MNXM5; chebi:58349), C21H25N7O17P3, charge -3, SMILES NC(=O)C1=CC=C[N+]([C@@H]2O[C@H](COP(=O)([O-])OP(=O)([O-])OC[C@H]3O[C@@H](N4C=NC5=C4N=CN=C5N)[C@H](OP(=O)([O-])[O-])[C@@H]3O)[C@@H](O)[C@H]2O)=C1
- H2O (WATER; mnx:WATER), H2O, charge 0, SMILES [H]O[H]
- NADPH (MNXM738702; chebi:57783), C21H26N7O17P3, charge -4, SMILES NC(=O)C1=CN([C@@H]2O[C@H](COP(=O)([O-])OP(=O)([O-])OC[C@H]3O[C@@H](N4C=NC5=C4N=CN=C5N)[C@H](OP(=O)([O-])[O-])[C@@H]3O)[C@@H](O)[C@H]2O)C=CC1
- 20-carboxy-leukotriene B4 (MNXM740398; chebi:90722), C20H28O6, charge -2, SMILES O=C([O-])CCCC/C=C\C[C@@H](O)/C=C/C=C/C=C\[C@@H](O)CCCC(=O)[O-]
EC numbers: 1.2.1.3 (aldehyde dehydrogenase (NAD(+)))

The same reaction in each source database:
- SABIO-RK 9845: H2O + NADP+ + 20-CHO-Leukotriene B4 = H+ + NADPH + 20-COOH-Leukotriene B4
